Galactose metabolism in Pseudomonas putida
Subsystem of Nogales2020 - Genome-scale metabolic network of Pseudomonas putida (iJN1462) (BioModels BIOMD0000001093), a genome-scale metabolic model of Pseudomonas putida. It holds 2 reactions and 4 genes.
The model assigns no subsystems; reactions are grouped by the KEGG pathway of their KEGG reaction, so a group may be only a fragment of its pathway.

- D-Glucose 1-phosphate + H+ + UTP → Diphosphate + UDPglucose in the cytosol. UTP-glucose-1-phosphate uridylyltransferase (irreversible) (EC 2.7.7.9, 2.7.7.64), encoded by galU [PP_3821].
- UDPglucose ⇌ UDPgalactose in the cytosol. UDPglucose 4-epimerase (EC 5.1.3.2), encoded by galE [PP_3129] or PP_0551 or wbpV [PP_1803].